RPL7AP8 (Homo sapiens): relations recorded in Comparative Toxicogenomics Database

RPL7AP8 is affected by sodium arsenite [PMID 34032870].